cis-Chlorobenzene dihydrodiol
KEGG compound C18238

## Properties
  Formula: C6H4Cl4O2
  Exact mass: 247.8965
  Mol weight: 249.90

## Reactions
  1,2,3,4-Tetrachlorobenzene + Oxygen + NADH + H+ <=> cis-Chlorobenzene dihydrodiol + NAD+ (R09130, EC 1.14.12.-)
  1,2,3,4-Tetrachlorobenzene + Oxygen + NADPH + H+ <=> cis-Chlorobenzene dihydrodiol + NADP+ (R09131, EC 1.14.12.-)
  cis-Chlorobenzene dihydrodiol + NAD+ <=> Tetrachlorocatechol + NADH + H+ (R09132, EC 1.3.1.-)
  cis-Chlorobenzene dihydrodiol + NADP+ <=> Tetrachlorocatechol + NADPH + H+ (R09133, EC 1.3.1.-)

## Pathways
  Chlorocyclohexane and chlorobenzene degradation (map00361)
  Microbial metabolism in diverse environments (map01120)
  Degradation of aromatic compounds (map01220)

## Cross-references
  PubChem: 103061420
